Complex: Integrin alphaL-beta2 complex
Organism: Homo sapiens
Complex Portal accession: CPX-1825
Also called: alpha-L/beta-2 integrin complex; Cell surface adhesion glycoproteins LFA-1; Integrin CD11a-CD18; alphaL-beta2 integrin complex
Assembly: Heterodimer

Cell adhesion, bi-directional signaling receptor which functions as a link between the extra-cellular matrix and the cytoskeleton. Receptor for ICAM1, ICAM2, ICAM3 and ICAM4.

Properties: Heterodimer of an alpha and a beta subunit. The alpha subunit is composed of an heavy and a light chain linked by a disulfide bond. The ligand-binding site forms in a region at the intersection of the integrin alpha-chain beta-propeller and the betaI domain, with the alpha chain being central in determining ligand specificity.

Gene Ontology: alphaL-beta2 integrin complex (GO:0034687); transmembrane signaling receptor activity (GO:0004888); integrin-mediated signaling pathway (GO:0007229); cell-matrix adhesion (GO:0007160)

Components:
- ITGB2 (Integrin beta-2, UniProt P05107), 1 copy
- ITGAL (Integrin alpha-L, UniProt P20701), 1 copy

Reactome: R-HSA-198196
ChEMBL targets: CHEMBL2364172
Evidence: biological system reconstruction evidence based on paralogy evidence used in manual assertion (ECO:0005546)
References: PMID 19693543, PMID 12297042